Pathway figure: Recent achievements in the synthesis of benzimidazole derivatives
Paper: Recent achievements in the synthesis of benzimidazole derivatives. Nguyen Thi Chung, et al. RSC Adv. 2023 Oct 31;13(46):32734-32771. PMC10628531, S89
Text mining of the figure suggests these Homo sapiens genes: DUOXA1, ARHGEF16, EXD3, F3, HAS1, STK26, ANKHD1, ELL

Caption: The Maiti group introduced an efficient methodology to access substituted benzimidazoles via the reaction between β-ketoesters or amides and o-phenylenediamines using silica supported ferric chloride (3 mol%) as a catalyst. Products were isolated in high yields and the catalyst could be recycled for up to five cycles without a considerable decrease in the reaction yields (). A reaction mechanism involving the role of the catalyst was proposed. The group also employed 1-butyl-3-methyl imidazolium bromide as a catalyst for the assembly of benzimidazoles. The condensation reaction between 1,2-diaminobenzenes and β-ketoesters or amides occurred at elevated temperature and formed products in good to excellent yields. A reaction pathway involving the formation of a 1,5-benzodiazepinone intermediate was presented ().
